# bridging integrator 3
KEGG ortholog K20120
Symbol: BIN3

[Functional classification]
- KEGG Orthology (KO) > Brite Hierarchies > Protein families: genetic information processing > Membrane trafficking
- Membrane trafficking > Endocytosis > Bin/Amphiphysin/Rvs (BAR) family proteins > N-BAR proteins

[Genes in model organisms]
- Homo sapiens (human): BIN3
- Mus musculus (house mouse): Bin3
- Saccharomyces cerevisiae (budding yeast): RVS161
- Rattus norvegicus (rat): Bin3
- Danio rerio (zebrafish): bin3
- Schizosaccharomyces pombe (fission yeast): hob3

[Cross-references]
- TC: 8.A.34.2

[References]
- Routhier EL et al. Human BIN3 complements the F-actin localization defects caused by loss of Hob3p, the fission yeast homolog of Rvs161p. J Biol Chem 276:21670-7 (2001) PMID:11274158
- Simionescu-Bankston A et al. The N-BAR domain protein, Bin3, regulates Rac1- and Cdc42-dependent processes in myogenesis. Dev Biol 382:160-71 (2013) PMID:23872330
